AMH signalling
Organism: Mus musculus
Source: CellChatDB v2

Ligand -> receptor pairs (+ joins subunits):
Amh -> Amhr2+Acvr1 (secreted signaling; KEGG: mmu04060)
Amh -> Amhr2+Bmpr1a (secreted signaling; KEGG: mmu04060)
Amh -> Amhr2+Bmpr1b (secreted signaling; PMID 22710174)

Ligand-side genes: Amh (Anti-Muellerian hormone)
Receptor genes: Acvr1 (Activin receptor type-1); Amhr2 (Anti-Muellerian hormone type-2 receptor); Bmpr1a (Bone morphogenetic protein receptor type-1A); Bmpr1b (Bone morphogenetic protein receptor type-1B)